# (3S)-3-Hydroxy-L-enduracididine <=> Preguanitoxin
KEGG reaction R13741

## Equation
(3S)-3-Hydroxy-L-enduracididine <=> Preguanitoxin

## Pathways
  Biosynthesis of various other secondary metabolites (map00997)
  Metabolic pathways (map01100)
  Biosynthesis of secondary metabolites (map01110)

## Modules
  Guanitoxin biosynthesis, arginine => guanitoxin (M01067)

## Orthologs
  3-hydroxy-L-enduracididine aldolase (gntG, K29192)
  guanitoxin biosynthesis transaminase (gntE, K29193)
  guanitoxin biosynthesis N-methyltransferase (gntF, K29194)

## Comment
  three-step reaction
  unclear reaction
  aldolase / transaminase / N-methyltransferase

## References
  Lima ST et al. Biosynthesis of Guanitoxin Enables Global Environmental Detection in Freshwater Cyanobacteria. J Am Chem Soc 144:9372-9379 (2022) PMID:35583956
